Ferulic acid degradation pathway: a coenzyme A is added to ferulic acid by Atu1416, a feruloyl-CoA synthase
Characterization of the first tetrameric transcription factor of the GntR superfamily with allosteric regulation from the bacterial pathogen Agrobacterium fabrum. Armelle Vigouroux, et al. Nucleic Acids Res. 2021 Jan 11;49(1):529-546. PMC7797058, F1

(A) Ferulic acid degradation pathway: a coenzyme A is added to ferulic acid by Atu1416, a feruloyl-CoA synthase. Feruloyl-CoA is then converted by Atu1417, an enoyl-CoA hydratase, into 4-hydroxy-3-methoxyphenyl-β-hydroxypropionyl (HMPHP)-CoA, which is in turn transformed into vanillic acid by Atu1415, a phenylhydroxypropionyl-CoA dehydrogenase, and then Atu1421, a 4-hydroxy-3-methoxyphenyl-β-ketopropionyl-CoA (HMPKP)-CoA β-keto-thiolase. The O-demethylase Atu1420 degrades vanillic acid into protocatechuic acid using tetrahydrofolate (H4F) as a cofactor and produces N5-methyl-tetrahydrofolate (MH4F). Protocatechuic acid enters the cycle of Krebs. Atu1418 enzyme was proposed to be involved in the recycling of H4F from transformation of MH4F into MEF, a compound that can be enzymatically or spontaneously converted to H4F (,). Dashed arrows indicated putative reactions based on sequence similarities and references (,,,). (B) Organization of the SpG8–1b region for which genes expression is regulated by the two transcriptional factors HcaR and Atu1419 (their genes are framed in red). Promoters are shown with small arrows in black for HcaR dependent-transcription and in blue for putative Atu1419 dependent-transcription indicating the direction of gene transcription.

Automatic matches of the figure's words to Homo sapiens gene names (unchecked): ELF4
